Protein: RAP1A (RAP1A, member of RAS oncogene family)
Species: Homo sapiens
Database: PhosphoSitePlus regulatory sites
Protein type: G protein; G protein, monomeric; G protein, monomeric, Ras; Motility/polarity/chemotaxis; Tumor suppressor
UniProt: P62834

Modified sites with a known effect (1):
- S11 phosphorylation: YKLVVLGsGGVGKSA | domain Ras | function: molecular association, regulation; protein conformation | process: signaling pathway regulation | protein binding: RAF1 (induced) | note: affects MAPK pathway | PMID 30154518
